Ecdysteroids
Diaphanosoma celebensis, Comparative Toxicogenomics Database, MeSH D026461

Effects on cell and tissue processes:
- [bisphenol A affects nuclear receptor activity] which affects the susceptibility to Ecdysteroids, in Tissues (PMID 36087704)
- [bisphenol F affects nuclear receptor activity] which affects the susceptibility to Ecdysteroids, in Tissues (PMID 36087704)
- [bisphenol S affects nuclear receptor activity] which affects the susceptibility to Ecdysteroids, in Tissues (PMID 36087704)
- [Polystyrenes affects nuclear receptor activity] which affects the susceptibility to Ecdysteroids, in Tissues (PMID 36087704)
